Organism: Homo sapiens
Source: UniProt family, subfamily

Members (15):
1. KLK1, KLK10, KLK11, KLK12, KLK13, KLK14, KLK15, KLK2, KLK3, KLK4, KLK5, KLK6, KLK7, KLK8, KLK9

Category: Kallikrein